MNXR201134: reaction in the MetaNetX namespace

Reaction: adenosine 3',5'-bisphosphate (MNXM1103458) + testosterone 17-O-(3-sulfo-beta-D-glucuronate) (MNXM1372842) + H(+) (MNXM1) = testosterone 17-O-(beta-D-glucuronate) (MNXM1104136) + 3'-phosphoadenylyl sulfate (MNXM1104555)
Mass and charge balanced.

The same reaction in each source database:
- Rhea 68684: testosterone 17-O-(beta-D-glucuronate) + 3'-phosphoadenylyl sulfate = testosterone 17-O-(3-sulfo-beta-D-glucuronate) + adenosine 3',5'-bisphosphate + H(+)
